MNXR130080: aldose reductase

Reaction: Unknown + NADP(+) = D-glucosone + NADPH
Not balanced or not checked.
Compounds:
- Unknown (MNXM1104963; sabiorkM:7)
- NADP(+) (MNXM5; chebi:58349), C21H25N7O17P3, charge -3, SMILES NC(=O)C1=CC=C[N+]([C@@H]2O[C@H](COP(=O)([O-])OP(=O)([O-])OC[C@H]3O[C@@H](N4C=NC5=C4N=CN=C5N)[C@H](OP(=O)([O-])[O-])[C@@H]3O)[C@@H](O)[C@H]2O)=C1
- D-glucosone (MNXM7244; chebi:52417), C6H10O6, charge 0, SMILES O=CC(=O)[C@@H](O)[C@H](O)[C@H](O)CO
- NADPH (MNXM738702; chebi:57783), C21H26N7O17P3, charge -4, SMILES NC(=O)C1=CN([C@@H]2O[C@H](COP(=O)([O-])OP(=O)([O-])OC[C@H]3O[C@@H](N4C=NC5=C4N=CN=C5N)[C@H](OP(=O)([O-])[O-])[C@@H]3O)[C@@H](O)[C@H]2O)C=CC1
EC numbers: 1.1.1.21 (aldose reductase)

The same reaction in each source database:
- SABIO-RK 10828: H+ + NADPH + Glucosone = Unknown + NADP+
